Benazepril metabolic pathway (PW124506)

Organism: Homo sapiens
Category: Metabolic

Summary
Benazepril, brand name Lotensin, is a medication used to treat high blood pressure (hypertension), congestive heart failure, and chronic renal failure. Cleavage of the ester group (primarily in the liver) converts benazepril to its active metabolite, benazeprilat by Cytochrome P450 3A4 in the liver. Benazepril and benazeprilat are conjugated to glucuronic acid prior to urinary excretion. Benazepril is excreted by Organic anion transporter 1.

Proteins
Solute carrier family 15 member 1 (SLC15A1, P46059); Solute carrier family 15 member 2 (SLC15A2, Q16348); Solute carrier family 22 member 6 (SLC22A6, Q4U2R8); Cytochrome P450 3A4 (CYP3A4, P08684)

Compounds and other labels in the diagram
Benazepril; Benazeprilat

References
PMID 29126136, PMID 21942630